Negative regulation of TCF-dependent signaling by WNT ligand antagonists

Organism: Homo sapiens
Source: Reactome R-HSA-3772470; GO: negative regulation of canonical Wnt signaling pathway (GO:0090090)

Parent pathway: TCF dependent signaling in response to WNT

Several unrelated families of secreted proteins antagonize WNT signaling. Secreted frizzled-related proteins (sFRPs) have a cysteine rich domain (CRD) that is also found in FZD and ROR receptors, while WNT inhibitory factor (WIF) proteins contain a WIF domain also present in the WNT-receptor RYK. Both these classes of secreted WNT antagonists inhibit signaling by binding to WNTs and preventing their interaction with the FZD receptors. sFRPs may also able to bind the receptors, blocking ligand binding (Bafico et al, 1999; reviewed in Kawano and Kypta, 2003). The interaction of WIF and sFRPs with WNT ligand may also play a role in regulating WNT diffusion and gradient formation (reviewed in Boloventa et al, 2008).
Dickkopf (DKK) and Sclerostin (SOST) family members, in contrast, antagonize WNT signaling by binding to LRP5/6. There are four DKK family members in vertebrates; the closely related DKK1, 2 and 4 proteins have been shown to have roles in WNT signaling, while the more divergent DKK3 appears not to (Glinka et al, 1998; Fedi et al, 1999; Mao et al, 2001; Semenov et al, 2001; reviewed in Niehrs, 2006). Secreted DKK proteins bind to LRP6 in conjunction with the single-pass transmembrane proteins Kremen 1 and 2, and this interaction is thought to disrupt the WNT-induced FZD-LRP5/6 complex. In some cases, DKK2 has also been shown to function as a WNT agonist (reviewed in N (reviewed in Niehrs, 2006).
Like DKK proteins, SOST binds LRP5/6 and disrupts WNT-dependent receptor activation (Semenov et al, 2005).
PMID: 17143291, 15908424, 10347172, 11448771, 10383463, 12775774, 18322270, 11357136, 9450748

Steps, following the curated links (steps without a link are placed after those that make their inputs):

Step 1: DKK and KRM bind LRP5/6
DKK1, 2 and 4 are secreted antagonists of WNT signaling that act by binding to LRP5/6 and preventing the formation of an LRP:FZD receptor complex (Semenov et al, 2001; Mao et al, 2001; Bafico et al, 2001; reviewed in Niehrs, 2006). LRP6 has multiple independent WNT binding sites on its surface that are bound by different subsets of WNT proteins (Bourhis et al, 2010; Bourhis et al, 2011). Structural studies show that full length DKK1 binds to an LRP6 site that overlaps with both of these regions, suggesting that WNT and DKK proteins compete for receptor binding (Chen et al, 2011; Ahn et al, 2011; Cheng et al, 2011). Binding of DKK1 is postulated to stabilize LRP6 in an autoinhibited conformation that is relieved upon WNT-binding (Liu et al, 2003; Ahn et al, 2011). In some instances, DKK-mediated inhibition of WNT signaling may be enhanced by the concurrent binding of the single pass transmembrane proteins Kremen1 and 2, although their presence is not absolutely required (Mao et al, 2002; Mao and Niehrs, 2003; Wang et al, 2008). In some cases, DKK2 may also function as a WNT agonist (Brott and Sokol, 2002; Wu et al, 2000; Mao and Nierhs, 2003; Li et al, 2007).
Equation: DKK [extracellular region] + KRM1/2 [plasma membrane] + LRP5/6 [plasma membrane] -> KRM:DKK:LRP5/6 [plasma membrane]
Where:
  DKK = any of DKK1, DKK2, DKK4
  KRM1/2 = any of KREMEN2, KREMEN1
  LRP5/6 = any of LRP6, LRP5
  KRM:DKK:LRP5/6 = complex of KRM1/2, DKK, LRP5/6
PMID: 20093360, 18502762, 11433302, 11137016, 12050670, 22000856, 11357136, 21944579, 17143291, 21984209, 12167704, 11742004, 11448771, 12897152, 22000855, 12527209
Followed by: step 2

Step 2: DKK promotes clathrin-dependent internalization of LRP6
Binding of DKK1 to LRP6 induces the clathrin-mediated endocytosis of LRP6, preventing the WNT3-dependent phosphorylation of LRP and thereby attenuating WNT signaling (Sakane et al, 2010; Yamamoto et al, 2008). The DKK:LRP:KRM complex traffics to the early endosome in a RAB5-dependent manner. The LRP receptor can subsequently recycle back to the plasma membrane in a RAB11-dependent manner, while DKK may be degraded in the lysosome (Sakane et al, 2010)
Equation: KRM:DKK:LRP5/6 [plasma membrane] -> KRM:DKK:LRP5/6 [early endosome membrane]
PMID: 18606139, 20053636

Step 3: sFRP binds WNT3A and inhibits WNT:FZD binding
Mammalian genomes encode 5 secreted Frizzled related proteins (sFRPs) that are proposed to antagonize WNT signaling by binding directly to WNT ligands. Binding is mediated by a cysteine-rich-domain in the N-terminal that is homologous to the one found in FZD receptors and which is also found in the alternative WNT receptors ROR1 and ROR2 (reviewed in Kawano and Kupta, 2003; Boloventa et al, 2008). Direct binding of sFRP1, 2, 3 and 4 to Wnt3a has been demonstrated by surface plasmon resonance, but only sFRP1 and 2 were shown to inhibit Wtn3a-dependent signaling in mouse ES cells (Wawrzak et al, 2007). In addition to binding to WNT ligands, sFRPs are proposed to antagonize WNT signaling in a number of other ways. sFRPs have been shown to bind directly to FZD proteins by virtue of the CRDs: this interaction is postulated to block WNT signaling by inhibiting the WNT:FZD interaction (Bafico et al, 1999; Rodgriguez et al, 2005).
Equation: sFRP + N4GlycoAsn-PalmS WNT3A -> WNT3A:sFRP
Location: extracellular region
Where:
  sFRP = any of SFRP1, SFRP2
  N4GlycoAsn-PalmS WNT3A: with N4-glycosyl-L-asparagine, O-palmitoleyl-L-serine at 209
  WNT3A:sFRP = complex of sFRP, N4GlycoAsn-PalmS WNT3A
PMID: 16172602, 17462603, 10347172, 12775774, 18322270
Follows, from another pathway: secretion of WNT ligands (in WNT ligand biogenesis and trafficking)

Step 4: WIF1 binds WNTs
WNT Inhibitory factor 1 (WIF1) is a secreted antagonist of WNT signaling that acts by binding to WNTs in the extracellular space and inhibiting their interaction with the FZD receptor complex (Hsieh et al, 1999; Surmann-Schmitt et al, 2009; Malinauskas et al, 2011; Banyai et al, 2012). WIF1 consists of a WIF domain (WD; also present in RYK receptors) and 5 EGF domains (Patthy 2000; Hsieh et al, 1999). Functional studies show that the WD contributes most of the WNT-binding activity while the EGF repeats make contact with components of the extracellular matrix such as HSPGs and glypicans (Hsieh et al, 1999; Malinauskas et al, 2011; Sanchez-Hernandez et al, 2012). WIF1 is downregulated in some cancers, and overexpression of human WIF1 has been shown to inhibit growth of lung and bladder cancer cells (Mazieres et al, 2004; Kansara et al, 2009; Lin et al, 2006; Tang et al, 2009)
Equation: WIF1 + WIF1-binding WNTs -> WIF1:WNT
Location: extracellular region
Where:
  WIF1-binding WNTs = any of N4GlycoAsn-PalmS WNT3A, N4GlycoAsn-PalmS WNT4, palmitoleyl-N-glycosyl WNT5A, N4GlycoAsn-PalmS WNT9A
  N4GlycoAsn-PalmS WNT4: with N4-glycosyl-L-asparagine, O-palmitoleyl-L-serine at 212
  palmitoleyl-N-glycosyl WNT5A: with N4-glycosyl-L-asparagine, O-palmitoleyl-L-serine at 244
  N4GlycoAsn-PalmS WNT9A: with N4-glycosyl-L-asparagine, O-palmitoleyl-L-serine at 221
  WIF1:WNT = complex of WIF1, WIF1-binding WNTs
PMID: 15256437, 10201374, 22986341, 16427602, 22951645, 21743455, 19307728, 19755491, 19174556
Follows, from another pathway: secretion of WNT ligands (in WNT ligand biogenesis and trafficking)

Step 5: SOST binds LRP5/6
SOST is a secreted antagonist of WNT signaling that acts by binding to LRP5/6 (Li et al, 2005; Semenov et al, 2005; Veverka et al, 2005). Binding of SOST requires the first two YWTD EGF repeats of LRP5/6 and appears to inhibit WNT signaling by preventing the formation of the LRP5/6:FZD receptor complex (Li et al, 2005; Semenov et al, 2005).
Equation: LRP5/6 [plasma membrane] + SOST [extracellular region] -> SOST:LRP5/6 [plasma membrane]
Where:
  SOST:LRP5/6 = complex of LRP5/6, SOST
PMID: 15778503, 15908424, 19208630

Members (15): DKK1, DKK2, DKK4, KREMEN1, KREMEN2, LRP5, LRP6, SFRP1, SFRP2, SOST, WIF1, WNT3A, WNT4, WNT5A, WNT9A